A KEGG ortholog group

Pathways
Endocytosis (map04144)

Diseases
Hereditary spastic paraplegia (H00266)

Name of this ortholog: protrudin
KEGG ortholog K19368
Symbol: ZFYVE27

Genes in model organisms
Homo sapiens (human): ZFYVE27
Mus musculus (house mouse): Zfyve27
Rattus norvegicus (rat): Zfyve27
Danio rerio (zebrafish): zfyve27

Cross-references
TC: 1.R.1.1.1

References
Shirane M and Nakayama KI. Protrudin induces neurite formation by directional membrane trafficking. Science 314:818-21 (2006) doi:10.1126/science.1134027
Saita S et al. Promotion of neurite extension by protrudin requires its interaction with vesicle-associated membrane protein-associated protein. J Biol Chem 284:13766-77 (2009) doi:10.1074/jbc.M807938200
